Illustration of the pathway linking ATP production by the succinyl-CoA ligase reaction to KGDHC activity, diaphorase activity, reoxidation of diaphorase substrates by complex III, reoxidation of cytochrome c, and rereduction of a cytosolic oxidant
Mitochondrial diaphorases as NAD+ donors to segments of the citric acid cycle that support substrate-level phosphorylation yielding ATP during respiratory inhibition. Gergely Kiss, et al. FASEB J. 2014 Apr;28(4):1682-1697. PMC3963018, F7

Possible Homo sapiens genes, matched automatically to the figure's text: WDTC1
